alcohol dehydrogenase

Organism: Saccharomyces cerevisiae S288C

Subunits:
alcohol dehydrogenase subunit I (ADH7, UniProt P25377), EC 1.1.1.2. NADP-dependent alcohol dehydrogenase with a broad substrate specificity.
alcohol dehydrogenase subunit 2 (ADH6, UniProt Q04894), EC 1.1.1.2. NADP-dependent alcohol dehydrogenase with a broad substrate specificity.

Reactions catalysed:
Acetaldehyde + Hydrogen Ion + NADH <=> Ethanol + NAD